Category: Adenosine turnover
Organism: Homo sapiens
Source: scConnect, family

Members (10):
- ADA, ADK, AHCY, NT5C, NT5C1A, NT5C1B, NT5C2, NT5C3A, NT5E, NT5M